# Macrophage migration inhibitory factor (gene MIF, UniProt P14174, HMDBP00100, locus 22q11.23); also called GIF, Glycosylation-inhibiting factor, L-dopachrome isomerase, L-dopachrome tautomerase, MIF, Phenylpyruvate tautomerase

Organism: Homo sapiens
Type: enzyme
EC: 5.3.2.1, 5.3.3.12
Location: Cytoplasm; Secreted
General function: Involved in cell surface binding
Specific function: Pro-inflammatory cytokine. Involved in the innate immune response to bacterial pathogens. The expression of MIF at sites of inflammation suggests a role as mediator in regulating the function of macrophages in host defense. Counteracts the anti-inflammatory activity of glucocorticoids. Has phenylpyruvate tautomerase and dopachrome tautomerase activity (in vitro), but the physiological substrate is not known. It is not clear whether the tautomerase activity has any physiological relevance, and whether it is important for cytokine activity.
Domains: MIF (PF01187)

## Reactions
Phenylpyruvic acid = Enol-phenylpyruvate (experimental data)
L-Dopachrome = 5,6-Dihydroxyindole-2-carboxylic acid (experimental data)
Phenylpyruvic acid = Enol-phenylpyruvate (experimental data; R01378)
4-Hydroxyphenylpyruvic acid = 2-Hydroxy-3-(4-hydroxyphenyl)propenoic acid (experimental data; R03342)

## Associated metabolites
2-Hydroxy-3-(4-hydroxyphenyl)propenoic acid; 4-Hydroxyphenylpyruvic acid; Enol-phenylpyruvate (PMID 13416270); Phenylpyruvic acid; Citric acid (PMID 17139284, 17016423); L-Dopachrome; 5,6-Dihydroxyindole-2-carboxylic acid

## Pathways
Alkaptonuria (SMP00169); Disulfiram Action Pathway (SMP00429); Dopamine beta-hydroxylase deficiency (SMP00498); Hawkinsinuria (SMP00190); Monoamine oxidase-a deficiency (MAO-A) (SMP00533); Phenylalanine metabolism (map00360); Tyrosine metabolism (map00350); Tyrosine metabolism (map00350); Tyrosinemia Type I (SMP00218); Tyrosinemia, transient, of the newborn (SMP00494)

## Gene Ontology
Biological process: cell proliferation; positive regulation of B cell proliferation; inflammatory response; cell surface receptor signaling pathway; protein homotrimerization; negative regulation of apoptotic process; positive regulation of ERK1 and ERK2 cascade; positive regulation of fibroblast proliferation; prostaglandin biosynthetic process; positive regulation of peptidyl-tyrosine phosphorylation; negative regulation of cell aging; negative regulation of cell cycle arrest; negative regulation of DNA damage response, signal transduction by p53 class mediator; negative regulation of gene expression; positive regulation of cytokine secretion; positive regulation of peptidyl-serine phosphorylation; positive regulation of protein kinase A signaling cascade; regulation of macrophage activation; innate immune response
Cellular component: extracellular region; cell surface; cytoplasm; extracellular space
Molecular function: phenylpyruvate tautomerase activity; cytokine activity; cell surface binding; chemoattractant activity; dopachrome isomerase activity

## References
PMID 14702039, PMID 15489334, PMID 15592455, PMID 1286669, PMID 19608861, PMID 12665801, PMID 15461802, PMID 2552447, PMID 8234256, PMID 7947826, PMID 8188240, PMID 7683862, PMID 7679497, PMID 11089976, PMID 11508429, PMID 11439086, PMID 12681488, PMID 12782713, PMID 15908412, PMID 17443469, PMID 19454686, PMID 8766818, PMID 8610159, PMID 8643551, PMID 10353846, PMID 11170644, PMID 17526494, PMID 19090677